EC 4.6.1.6: cytidylate cyclase

Other names: 3'5'-cyclic-CMP synthase; cytidyl cyclase; cytidylyl cyclase
Class: Lyases (EC 4.-.-.-) > Phosphorus-oxygen lyases (EC 4.6.-.-) > Phosphorus-oxygen lyases (EC 4.6.1.-)
Reaction catalysed:
- CTP = 3',5'-cyclic CMP + diphosphate
Rhea reactions: CTP = 3',5'-cyclic CMP + diphosphate (RHEA:14737)
Cofactors recorded on its proteins: Mn(2+) (3)

Swiss-Prot proteins (3 in 2 organisms):
- Escherichia coli: pycC (P0DV24), pycC (P0DV26)
- Staphylococcus aureus: pycC (P0DV38)
